S-adenosylmethioninamine biosynthesis in Ipomoea nil (Japanese morning glory) (Pharbitis nil)

Class: Amine and polyamine biosynthesis

Sub-pathway: S-adenosylmethioninamine from S-adenosyl-L-methionine
Step 1 of 1: S-adenosylmethionine decarboxylase proenzyme, gene SAMDC, UniProt Q96471, EC 4.1.1.50
  S-adenosyl-L-methionine + H(+) = S-adenosyl 3-(methylsulfanyl)propylamine + CO2 [RHEA:15981]
  Cofactors: pyruvate
